Proposed pathway for brushite and idiopathic calcium oxalate stone disease
Brushite Stone Disease as a Consequence of Lithotripsy?. Amy E. Krambeck, et al. Urol Res. ;38(4):293-299. PMC3169004, F3

Proposed pathway for brushite and idiopathic calcium oxalate stone disease. Hereditary, environmental and dietary influences produce a state of low urine volume and hypercalciuria. This results in Type I or Randall’s plaque formation. If the state of hypercalciuria and low urine volume continues without further insults then idiopathic calcium oxalate stone disease develops. However, if the nephron sustains an injury which results in collecting duct cell death and urine alkalinization then brushite stone disease can develop.iCaOx = idiopathic calcium oxalateK Cit = potassium citrateSWL = shock wave lithotripsyUPJ = ureteropelvic junction obstructionCD = collecting ductRTA = renal tubular acidosis
